Reaction: N(4)-{alpha-D-Man-(1->2)-alpha-D-Man-(1->2)-alpha-D-Man-(1->3)-[alpha-D-Man-(1->3)-[alpha-D-Man-(1->2)-alpha-D-Man-(1->6)]-alpha-D-Man-(1->6)]-beta-D-Man-(1->4)-beta-D-GlcNAc-(1->4)-beta-D-GlcNAc}-L-Asn residue (MNXM62948) + 3 H2O (WATER) = N(4)-(alpha-D-Man-(1->3)-[alpha-D-Man-(1->3)-[alpha-D-Man-(1->6)]-alpha-D-Man-(1->6)]-beta-D-Man-(1->4)-beta-D-GlcNAc-(1->4)-beta-D-GlcNAc)-L-Asn residue (MNXM698) + 3 beta-D-mannose (MNXM731842)
Mass and charge balanced.
Compounds:
- N(4)-{alpha-D-Man-(1->2)-alpha-D-Man-(1->2)-alpha-D-Man-(1->3)-[alpha-D-Man-(1->3)-[alpha-D-Man-(1->2)-alpha-D-Man-(1->6)]-alpha-D-Man-(1->6)]-beta-D-Man-(1->4)-beta-D-GlcNAc-(1->4)-beta-D-GlcNAc}-L-Asn residue (MNXM62948; chebi:60628), C68H112N4O52*2, charge 0, SMILES [*]N[C@@H](CC(=O)N[C@@H]1O[C@H](CO)[C@@H](O[C@@H]2O[C@H](CO)[C@@H](O[C@@H]3O[C@H](CO[C@H]4O[C@H](CO[C@H]5O[C@H](CO)[C@@H](O)[C@H](O)[C@@H]5O[C@H]5O[C@H](CO)[C@@H](O)[C@H](O)[C@@H]5O)[C@@H](O)[C@H](O[C@H]5O[C@H](CO)[C@@H](O)[C@H](O)[C@@H]5O)[C@@H]4O)[C@@H](O)[C@H](O[C@H]4O[C@H](CO)[C@@H](O)[C@H](O)[C@@H]4O[C@H]4O[C@H](CO)[C@@H](O)[C@H](O)[C@@H]4O[C@H]4O[C@H](CO)[C@@H](O)[C@H](O)[C@@H]4O)[C@@H]3O)[C@H](O)[C@H]2NC(C)=O)[C@H](O)[C@H]1NC(C)=O)C([*])=O
- H2O (WATER; mnx:WATER), H2O, charge 0, SMILES [H]O[H]
- N(4)-(alpha-D-Man-(1->3)-[alpha-D-Man-(1->3)-[alpha-D-Man-(1->6)]-alpha-D-Man-(1->6)]-beta-D-Man-(1->4)-beta-D-GlcNAc-(1->4)-beta-D-GlcNAc)-L-Asn residue (MNXM698; chebi:59087), C50H82N4O37*2, charge 0, SMILES [*]N[C@@H](CC(=O)N[C@@H]1O[C@H](CO)[C@@H](O[C@@H]2O[C@H](CO)[C@@H](O[C@@H]3O[C@H](CO[C@H]4O[C@H](CO[C@H]5O[C@H](CO)[C@@H](O)[C@H](O)[C@@H]5O)[C@@H](O)[C@H](O[C@H]5O[C@H](CO)[C@@H](O)[C@H](O)[C@@H]5O)[C@@H]4O)[C@@H](O)[C@H](O[C@H]4O[C@H](CO)[C@@H](O)[C@H](O)[C@@H]4O)[C@@H]3O)[C@H](O)[C@H]2NC(C)=O)[C@H](O)[C@H]1NC(C)=O)C([*])=O
- beta-D-mannose (MNXM731842; chebi:28563), C6H12O6, charge 0, SMILES OC[C@H]1O[C@@H](O)[C@@H](O)[C@@H](O)[C@@H]1O

The same reaction in each source database:
- MetaCyc: Man8(GlcNAc)2-[protein] (isomer 8A1,2,3B1,3) + 3 H2O => Man5(GlcNAc)2-[protein] (isomer 5A1,2) + 3 beta-D-mannopyranose
- ModelSEED: 3 H2O + Man8GlcNAc2-protein-A123B13 = 3 beta-D-Mannose + Mannosyl5-N-Glycans

Names: mannosyl-oligosaccharide 1,2-alpha-mannosidase
EC numbers: 3.2.1.113 (mannosyl-oligosaccharide 1,2-alpha-mannosidase)
Source identifiers: MetaCyc RXN-18910, ModelSEED rxn40697
MetaNetX MNXR183622
